Type: protein
Organism: Homo sapiens

Targets:
1. [this protein] increases the expression of IFNA1 by transcriptional regulation (indirect). PMID 16612387
2. [this protein] increases the expression of Interferon-type-I (protein family) by transcriptional regulation (indirect). PMID 16612387

Regulator: IRF7
Identifier: Q92985
Protein name: Interferon regulatory factor 7